Organism: Cucumis melo var. conomon (Oriental pickling melon)

Member: Aconitate hydratase, gene ACO, UniProt Q42669, EC 4.2.1.3
  citrate = D-threo-isocitrate [RHEA:10336]
  Cofactors: [4Fe-4S] cluster
  Location: Cytoplasm
  Function: Catalyzes the isomerization of citrate to isocitrate via cis-aconitate.

Pathway: glyoxylate and dicarboxylate metabolism (carbohydrate metabolism) in Cucumis melo var. conomon (Oriental pickling melon).
